TDRD9
Organism: Homo sapiens
Identifier: Q8NDG6
Protein name: ATP-dependent RNA helicase TDRD9

Regulation collected from pathway and interaction resources:
- AR (Androgen receptor) regulates transcription of TDRD9 [HTRIdb; PMID 20610535]

Intercellular roles and location: intracellular, transmembrane